3-deoxy-D-manno-octulosonate biosynthesis in Pelobacter propionicus (strain DSM 2379 / NBRC 103807 / OttBd1)

Class: Carbohydrate biosynthesis

Sub-pathway: 3-deoxy-D-manno-octulosonate from D-ribulose 5-phosphate
Step 2 of 3: 2-dehydro-3-deoxyphosphooctonate aldolase, gene kdsA (Ppro_1615), UniProt A1APG0, EC 2.5.1.55
  D-arabinose 5-phosphate + phosphoenolpyruvate + H2O = 3-deoxy-alpha-D-manno-2-octulosonate-8-phosphate + phosphate [RHEA:14053]
  Location: Cytoplasm
  Evidence for the pathway: by sequence model
